Ortholog: cytochrome c oxidase subunit IV
KEGG ortholog K27109
Symbol: ctaF
EC: 7.1.1.9

Pathways
* Oxidative phosphorylation (map00190)
* Metabolic pathways (map01100)

Modules
* Cytochrome c oxidase, prokaryotes (M00155)

Functional classification
* Enzymes > 7. Translocases > 7.1  Catalysing the translocation of protons > 7.1.1  Linked to oxidoreductase reactions > 7.1.1.9  cytochrome-c oxidase

Genes in model organisms
* Mycobacterium tuberculosis H37Rv: Rv2199c

Cross-references
* GO: 0004129
* TC: 3.D.4.4

References
* Niebisch A and Bott M. Purification of a cytochrome bc-aa3 supercomplex with quinol oxidase activity from Corynebacterium glutamicum. Identification of a fourth subunity of  cytochrome aa3 oxidase and mutational analysis of diheme cytochrome c1. J Biol Chem 278:4339-46 (2003) doi:10.1074/jbc.M210499200
